xylan degradation locus of uncultured bacterium 35A20 (PUL0414)

Experimentally studied polysaccharide utilization locus (dbCAN-PUL).
Substrate: xylan
Direction: degradation
Organism: uncultured bacterium 35A20
Genome: JN903693.1, 25-31062
Loci: AFK83720.1-AFK83745.1
Evidence: enzyme activity assay, thin layer chromatography
PMID: 30116044
CAZyme families: GH1,GH10
Paper: Functional metagenomics reveals abundant polysaccharide-degrading gene clusters and cellobiose utilization pathways within gut microbiota of a wood-feeding higher termite. 30116044, ISME J. 2019 Jan;13(1):104-117. doi: 10.1038/s41396-018-0255-1. Epub 2018 Aug 16.

Plant cell-wall polysaccharides constitute the most abundant but recalcitrant organic carbon source in nature. Microbes residing in the digestive tract of herbivorous bilaterians are particularly efficient at depolymerizing polysaccharides into fermentable sugars and play a significant support role towards their host's lifestyle. Here, we combine large-scale functional screening of fosmid libraries, shotgun sequencing, and biochemical assays to interrogate the gut microbiota of the wood-feeding "higher" termite Globitermes brachycerastes. A number of putative polysaccharide utilization gene clusters were identified with multiple fibrolytic genes. Our large-scale functional screening of 50,000 fosmid clones resulted in 464 clones demonstrating plant polysaccharide-degrading activities, including 267 endoglucanase-, 24 exoglucanase-, 72 beta-glucosidase-, and 101 endoxylanase-positive clones. We sequenced 173 functionally active clones and identified ~219 genes encoding putative carbohydrate-active enzymes (CAZymes) targeting cellulose, hemicellulose and pectin. Further analyses revealed that 68 of 154 contigs encode one or more CAZyme, which includes 35 examples of putative saccharolytic operons, suggesting that clustering of CAZymes is common in termite gut microbial inhabitants. Biochemical characterization of a representative xylanase cluster demonstrated that constituent enzymes exhibited complementary physicochemical properties and saccharolytic capabilities. Furthermore, diverse cellobiose-metabolizing enzymes include beta-glucosidases, cellobiose phosphorylases, and phopho-6-beta-glucosidases were identified and functionally verified, indicating that the termite gut micro-ecosystem utilizes diverse metabolic pathways to interconnect hydrolysis and central metabolism. Collectively, these results provide an in-depth view of the adaptation and digestive strategies employed by gut microbiota within this tiny-yet-efficient host-associated ecosystem.

Genes in order:

AFK83720.1, 26-355 (+)
AFK83721.1, 424-1080 (-)
AFK83722.1, 1047-1361 (-)
AFK83723.1, 1458-2057 (+)
AFK83724.1, 2083-2871 (+)
6-phosphofructokinase, 2875-3963 (+)
AFK83726.1, 3970-5175 (-): CAZyme, GH10
AFK83727.1, 5486-7804 (+): transporter, TC 3.A.12.1.1
ATPase, 7844-8842 (+): signal transduction protein, ATPase_2
ATPase.CDS, 24852-26114 (-)
AFK83728.1, 8842-10059 (+)
AFK83729.1, 10115-12442 (+)
AFK83730.1, 12517-13656 (+)
AFK83731.1, 13743-14285 (+)
AFK83732.1, 14357-14947 (+)
AFK83733.1, 15013-16578 (-): signal transduction protein, SBP_bac_1
AFK83734.1, 16634-17557 (-): transporter, TC 3.A.1.1.9
AFK83735.1, 17565-18509 (-): transporter, TC 3.A.1.1.10
beta-galactosidase, 18596-19927 (+): transporter, TC 8.A.49.1.1
AFK83737.1, 19928-21358 (-): CAZyme, GH10
endo-1%2C4-beta-xylanase, 21373-22515 (-)
endo-1%2C4-beta-xylanase.CDS, 22512-24023 (-)
AFK83740.1, 24166-24633 (-)
AFK83747.1, 24511-24843 (+)
cellobiose-phosphorylase, 26314-28230 (+)
cellobiose-phosphorylase.CDS, 28104-28763 (+)
AFK83744.1, 28770-30467 (+)
AFK83745.1, 30451-31062 (-): signal transduction protein, Fer4